Pathway figure: Network Pharmacology and Molecular Docking-Based Strategy to Investigate the Multitarget Mechanisms of Shenqi Yizhi Granule on Alzheimer's Disease
Paper: Network Pharmacology and Molecular Docking-Based Strategy to Investigate the Multitarget Mechanisms of Shenqi Yizhi Granule on Alzheimer's Disease. Linshuang Wang, et al. Evid Based Complement Alternat Med. 2022;2022:8032036. PMC9078761, F7
Possible Homo sapiens genes, matched automatically to the figure's text: TRPC3, ATXN2, SNCA, HTRA2, PDYN, BACE1, LRRK2, ATXN3, BAX, VCP, VAPB, CASP8, CASP9

Caption: Putative schematic model of pharmacological mechanisms of SQYG ameliorating cognitive impairment of AD. The predominant protein targets of SQYG were related to regulating multiple AD pathophysiological processes, principally involving glutamatergic synapse, calcium signaling pathway, mitochondrial dysfunction, reduction of misfolded proteins, protein processing in endoplasmic reticulum, and apoptosis pathway. Molecular docking focused on the 3 representative compounds and 3 prime targets in AD pathogenesis. These active therapeutic targets and involved biological processes of SQYG ultimately improve cognitive function.
